Nphp1-Ptk2b-Bcar1-tensin complex
Organism: Mus musculus
Source: CORUM 5.0

Subunits:
- Bcar1
- Nphp1
- Ptk2b
- Tns2